Organism: Homo sapiens

Regulation collected from pathway and interaction resources:
1. IKBKE (Inhibitor of nuclear factor kappa-B kinase subunit epsilon) activates [this complex] [SIGNOR; PMID 16888014]
2. TBK1 (Serine/threonine-protein kinase TBK1) activates [this complex] [SIGNOR; PMID 16888014]

Intercellular roles and location: intracellular

Target: REL+RELA
Identifier: complex of Q04206_Q04864